GDP-D-rhamnose biosynthesis

Organism: Oryza sativa
Source: Plant Reactome R-OSA-1119428

Part of: Carbohydrate metabolism

GDP-D-rhamnose biosynthesis
Deoxyhexose rhamnose is found in glycoconjugates of bacteria and plants. The rare D-isoform is found predominantly in the outer cell surface of bacteria.
Developed by Gramene.org

Steps in order:

1. GDP-mannose 4,6-dehydratase
GDP-D-mannose is converted into GDP-4-dehydro-6-deoxy-D-mannose by enzymatic activity of GDP-mannose 4,6-dehydratase.
GDP-Man [cytosol] → H2O [cytosol] + GDP-4-dehydro-6-deoxy-D-mannose [cytoplasm]
Enzyme or catalyst: GDP-mannose 4,6-dehydratase [Golgi membrane], GDP-mannose 4,6-dehydratase activity (EC 4.2.1.47)
Where:
  GDP-Man = GDP-alpha-D-mannose(2-)
  GDP-4-dehydro-6-deoxy-D-mannose = GDP-4-dehydro-6-deoxy-alpha-D-mannose
  GDP-mannose 4,6-dehydratase = any of UDP-glucuronate 4-epimerase (LOC_OS09G32670.1) (Os09g0504000), NAD dependent epimerase/dehydratase family domain containing protein (LOC_OS04G52730.1) (UEL-2), GDP-mannose 4,6 dehydratase 2 (LOC_OS06G04620.1) (Os06g0137700), UDP-glucuronate 4-epimerase (LOC_OS02G54890.1) (Os02g0791500), NAD dependent epimerase/dehydratase family protein (LOC_OS08G03570.1) (UEL-3), NAD dependent epimerase/dehydratase family domain containing protein (LOC_OS03G16980.1) (UXS-3), UDP-glucuronate 4-epimerase (LOC_OS03G14540.1) (LOC4332258), UDP-glucuronate 4-epimerase (LOC_OS08G41440.1) (LOC4346094), NAD dependent epimerase/dehydratase family protein (LOC_OS06G08810.1), UEL-1, NAD dependent epimerase/dehydratase family domain containing protein (LOC_OS03G17000.1) (Os03g0278200), dihydroflavonol-4-reductase (LOC_OS03G08624.1) (Os03g0184550)
Leads to: step 2
Leads on, in another pathway, to: GDP-L-fucose synthase (in GDP-L-fucose biosynthesis I (from GDP-D-mannose))

2. GDP-4-dehydro-D-rhamnose reductase
GDP-4-dehydro-6-deoxy-D-mannose is converted into GDP-D-rhamnose by enzymatic activity of an unknown gene product.
GDP-4-dehydro-6-deoxy-D-mannose [cytoplasm] + H+ [cytosol] + NAD(P)H [cytosol] → GDP-D-rhamnose [cytoplasm] + NAD(P)+ [cytosol]
Where:
  NAD(P)H = any of NADH, NADPH
  GDP-D-rhamnose = GDP-6-deoxy-alpha-D-mannose
  NAD(P)+ = any of NAD+, NADP+

Participating genes (12): LOC4332258, LOC4346094, LOC_OS06G08810, Os02g0791500, Os03g0184550, Os03g0278200, Os06g0137700, Os09g0504000, UEL-1, UEL-2, UEL-3, UXS-3